Transcription factor: EPO (erythropoietin)
Species: Homo sapiens
Database: OmniPath curated transcription factor targets

Targets, with the resources that list them (1):
- SETD2 (SET domain containing 2, histone lysine methyltransferase): KEGG
